Relations of Homo sapiens PLD1 in HumanCyc, through Pathway Commons
These relations were computed from reaction records, so a cited paper may support only one of the underlying steps.

PLD1 catalyses a step that follows the step catalysed by CEPT1 [PMID 8530346, 9140189, 9582313, 9761774, 10191259, 10893425 and 3 more]; CHPT1 [PMID 20359546]; LPCAT1 [PMID 8530346, 9140189, 9582313, 9761774, 16243729, 16704971 and 6 more]; LPCAT2 [PMID 8530346, 9140189, 9582313, 9761774, 16243729, 16704971 and 6 more]; LPCAT3 [PMID 8530346, 9140189, 9582313, 9761774, 16243729, 16704971 and 6 more]; LPCAT4 [PMID 8530346, 9140189, 9582313, 9761774, 16243729, 16704971 and 6 more].
PLD1 catalyses a step that precedes the step catalysed by CDS1 [PMID 3718705, 8530346, 9115637, 9407135, 9582313, 20359546]; CDS2 [PMID 8530346, 9889000, 11481335, 20359546]; CHAT [PMID 1339386, 8530346, 9140189, 9582313, 9761774, 9973503 and 4 more]; CHDH [PMID 8530346, 11481335, 15321791, 20359546, 23906661]; CHKA [PMID 8530346, 9140189, 9582313, 9761774, 9973503, 10224668 and 5 more]; CHKB [PMID 8530346, 9140189, 9582313, 9761774, 9973503, 10224668 and 5 more]; PCNA [PMID 9889000, 20359546]; PLPP1 [PMID 8498538, 12388770, 12890486, 16280360, 17353194, 19114562 and 1 more]; PLPP2 [PMID 20359546]; PLPP3 [PMID 20359546]; PLPP4 [PMID 9973503, 10224668, 15294978, 16497229, 17590538, 20359546]; PLPPR2 [PMID 20359546]; PLPPR3 [PMID 20359546]; PLPPR4 [PMID 20359546]; PROKR2 [PMID 9889000, 20359546]; TMEM230 [PMID 9889000, 20359546].